MNXR176886: RXN-5443.c

Reaction: Hydroxymethyl indol-3-yl ketone (MNXM11881) = (indol-3-yl)glycol (MNXM8732)
Not balanced or not checked.
Compounds:
- Hydroxymethyl indol-3-yl ketone (MNXM11881; chebi:173472), C10H9NO2, charge 0, SMILES O=C(CO)C1=CNC2=C1C=CC=C2
- (indol-3-yl)glycol (MNXM8732; metacycM:INDOLE-3-GLYCOL), C10H11NO2, charge 0, SMILES OC[C@H](O)C1=CNC2=C1C=CC=C2
EC numbers: 1.13.99.3 (tryptophan 2'-dioxygenase)

The same reaction in each source database:
- ModelSEED rxn24078 (RXN-5443.c): indole-3-glycol = 2 H+ + indole-3-ketol
